Organism: Homo sapiens

Regulation collected from pathway and interaction resources:
Signalling regulators without a cited paper, each acts on [this gene product]: JAK2 [PhosphoPoint]
NR5A1 (Steroidogenic factor 1) induces transcription of [this gene product] [ExTRI, TRRUST, DoRothEA confidence D; PMID 16006031, 16237153, 16467267, 23530236, 9605933]
NR4A1 (Nuclear receptor subfamily 4immunitygroup A member 1) induces transcription of [this gene product] [ExTRI, NTNU.Curated; PMID 16237153, 16467267, 23028064]

Intercellular roles and location: extracellular, ligand, secreted

Target: INSL3
Identifier: P51460
Protein name: Insulin-like 3